2-Methylnaphthalene + Oxygen + NADH + H+ <=> (2-Naphthyl)methanol + NAD+ + H2O
KEGG reaction R06926

## Equation
2-Methylnaphthalene + Oxygen + NADH + H+ <=> (2-Naphthyl)methanol + NAD+ + H2O

## Compounds
  H2O (C00001, H2O)
  NAD+ (C00003, C21H28N7O14P2)
  NADH (C00004, C21H29N7O14P2)
  Oxygen (C00007, O2)
  H+ (C00080, H)
  (2-Naphthyl)methanol (C02909, C11H10O)
  2-Methylnaphthalene (C14098, C11H10)

## Substrate-product pairs
  NAD+ / NADH (RC00001)
  (2-Naphthyl)methanol / 2-Methylnaphthalene (RC00269)

## Pathways
  Naphthalene degradation (map00626)
  Microbial metabolism in diverse environments (map01120)
  Degradation of aromatic compounds (map01220)

## Enzymes
  (EC 1.14.13.-)

## Comment
  2-methylnaphthalene hydroxylase
